A KEGG ortholog group

Functional classification
  KEGG Orthology (KO) > Brite Hierarchies > Protein families: genetic information processing > Transcription factors
  KEGG Orthology (KO) > Brite Hierarchies > Protein families: genetic information processing > Ubiquitin system
  Transcription factors > Eukaryotic type > Zinc finger > Cys2His2 BTB-ZF factors
  Ubiquitin system > Ubiquitin ligases (E3) > Multi subunit type E3 > Cul3 complex > Adoptor and target recognizing subunit (BTB)

This ortholog is zinc finger and BTB domain-containing protein 12.
KEGG ortholog K10499
Symbol: ZBTB12

Genes in model organisms
  Homo sapiens (human): ZBTB12
  Mus musculus (house mouse): Zbtb12
  Rattus norvegicus (rat): Zbtb12
  Danio rerio (zebrafish): zbtb12.2, zbtb12.1

References
  Pan Q et al. Association of MHC class-III gene polymorphisms with ER-positive breast cancer in Chinese Han population. Genet Mol Res 11:4299-306 (2012) doi:10.4238/2012.September.17.1
